Reaction: Acetyl-CoA + L-2,4-Diaminobutanoate <-> Coenzyme A + N-gamma-Acetyldiaminobutyrate (SABIO-RK)
Pathways: Glycine, Serine and Threonine metabolism; Metabolic pathways; Microbial metabolism in diverse environments
KEGG Reaction: R06978